Relations of Homo sapiens NOD1 in Comparative Toxicogenomics Database, through Pathway Commons
Gene-to-gene relations here were derived automatically, often by joining two papers through a shared chemical. They need not mean that one gene acts on the other.

NOD1 changes the state of CXCL8.
NOD1 has its state changed by AQP7 [PMID 11972053, 32406909]; AQP9 [PMID 11972053, 19341753, 32406909]; AS3MT [PMID 28537708, 32406909]; CTSL [PMID 23968587, 32406909]; GSTO1 [PMID 16930657, 32406909]; PNP [PMID 12928150, 19248796, 32406909]; SLCO1B1 [PMID 16479312, 32406909].
NOD1 is affected by 5-aza-2'-deoxycytidine [PMID 23300844]; Mercury [PMID 19937285]; N(alpha)-methyl-L-tryptophan [PMID 31054353]; Resveratrol [PMID 23452621]; SB-202190 [PMID 16365441]; arsenite(3-) [PMID 32406909]; beauvericin [PMID 29203277]; benzo[a]pyrene [PMID 22228805, 27901495, 32234424]; cisplatin [PMID 21151649, 21278888, 23300844]; crocidolite asbestos [PMID 29523930]; curcumin [PMID 23452621]; dioxygen [PMID 23452621]; doxorubicin [PMID 29803840]; genistein [PMID 23452621]; hydralazine [PMID 17183730]; ivermectin [PMID 32959892]; metformin [PMID 29309887]; methotrexate [PMID 24449571]; nickel atom [PMID 24768652, 25583101]; nickel dichloride [PMID 23090859]; paclitaxel [PMID 29309887]; paracetamol [PMID 22230336]; pyrethrins [PMID 35321623]; sunitinib [PMID 31533062]; urethane [PMID 28818685].
NOD1 is affected by valproic acid [PMID 17183730].
NOD1 is in a complex with G3BP1.